A KEGG ortholog group

Functional classification
  KEGG Orthology (KO) > Not Included in Pathway or Brite > Unclassified: metabolism > Enzymes with EC numbers
  Enzymes > 3. Hydrolases > 3.2  Glycosylases > 3.2.1  Glycosidases, i.e. enzymes that hydrolyse O- and S-glycosyl compounds > 3.2.1.188  this ortholog

This ortholog is avenacosidase.
KEGG ortholog K20835
Symbol: P60
EC: 3.2.1.188

Cross-references
  CAZy: GH1

References
  Gus-Mayer S et al. The amino acid sequence previously attributed to a protein kinase or a TCP1-related molecular chaperone and co-purified with phytochrome is a beta-glucosidase. FEBS Lett 347:51-4 (1994) PMID:8013661
